Pathway figure: Hypothetical scheme of cGMP- and cAMP-mediated pathways in hippocampal memory consolidation processes
Paper: Improved Long-Term Memory via Enhancing cGMP-PKG Signaling Requires cAMP-PKA Signaling. Eva Bollen, et al. Neuropsychopharmacology. 2014 Oct;39(11):2497-2505. PMC4207334, Figure 6

Caption: Hypothetical scheme of cGMP- and cAMP-mediated pathways in hippocampal memory consolidation processes. Calcium (Ca2+) influx through NMDA receptors activates calmodulin (CaM), which in an early phase mediates the activation of nitric oxide synthase and subsequent nitric oxide (NO). The latter binds to soluble guanylate cyclase (GC), which upon binding stimulates the conversion of guanosine triphosphate (GTP) to cyclic guanosine monophosphate (cGMP). cGMP then hydrolyzes protein kinase G (PKG). As a consequence of a persistent intracellular presence of Ca2+, adenylyl cyclase (AC) will eventually be triggered to convert adenosine triphosphate (ATP) into cyclic adenosine monophosphate. Consequently, cAMP will stimulate protein kinase A (PKA) presumably to enhance cAMP responsive element-binding protein (CREB)-mediated transcription and in that manner promote protein synthesis. Our data show that upregulation of the cGMP-PKG pathway in an early consolidation phase requires cAMP-mediated signaling in a later phase of consolidation. How this mechanistically takes place is not clear. It could be argued that cGMP and/or PKG lower the stimulation threshold for Ca2+ signals from other sources then through influx via the NMDA receptor, and therefore could enhance postsynaptic cAMP signaling.
